Mitosis
Organism: Homo sapiens
Source: UniProt keyword, keyword

Members (283):
ABRAXAS2, ACTR8, ANAPC1, ANAPC10, ANAPC11, ANAPC13, ANAPC15, ANAPC16, ANAPC2, ANAPC4, ANAPC5, ANAPC7, ANKLE2, ANKRD53, ANLN, ARHGEF2, ARL8A, ARPP19, ASPM, AURKA, AURKB, AURKC, BABAM1, BABAM2, BIRC5, BIRC6, BOD1, BOD1L2, BORA, BRCC3, BRSK2, BUB1, BUB1B, BUB3, CCNA1, CCNA2, CCNB1, CCNB2, CCNF, CCNG1, CCNG2, CCNK, CCSAP, CD2AP, CDC16, CDC20, CDC23, CDC25A, CDC25B, CDC25C
CDC26, CDC6, CDCA2, CDCA3, CDCA5, CDCA8, CDK1, CDK2, CDK3, CDT1, CENPA, CENPC, CENPE, CENPF, CENPS, CENPT, CENPV, CENPW, CENPX, CEP164, CEP55, CEP63, CETN1, CETN2, CETN3, CHEK2, CHFR, CIT, CKAP5, CLASP1, CLASP2, CLTA, CLTC, CSNK1A1, CTDP1, CUL3, DCDC1, DCLRE1A, DCTN1, DCTN3, DIS3L2, DSN1, DYNC1H1, DYNC1LI1, DYNLT1, DYNLT3, DYRK3, E4F1, EML3, EML4
ENSA, EPB41, EPB41L2, ERCC6L, FAM83D, FBXL7, FBXO5, FIGN, FSD1, FZR1, GNAI1, GOLGA2, GPSM2, HAUS1, HAUS2, HAUS3, HAUS4, HAUS5, HAUS6, HAUS7, HAUS8, HELLS, HEPACAM2, HMGA2, HNRNPU, INCENP, INO80, INTS13, ITGB3BP, JTB, KATNA1, KATNB1, KIF11, KIF18B, KIF20B, KIF23, KIF2A, KIF2B, KIF2C, KIFC1, KLHL13, KLHL18, KLHL21, KLHL22, KLHL42, KLHL9, KMT5A, KNL1, KNSTRN, KNTC1
LATS1, LATS2, LMLN, LRRCC1, LZTS2, MAD1L1, MAD2L1, MAD2L2, MAP9, MAPRE1, MAPRE2, MAPRE3, MARK4, MASTL, MAU2, MCMBP, MIS12, MIS18A, MIS18BP1, MISP, MPLKIP, MTCL1, MTCL2, NCAPD2, NCAPD3, NCAPG, NCAPG2, NCAPH, NDC80, NDE1, NEDD1, NEDD9, NEK1, NEK2, NEK3, NEK4, NEK6, NEK9, NR3C1, NRDE2, NSL1, NSMCE2, NSUN2, NUDC, NUF2, NUMA1, NUP37, NUP43, NUSAP1, OIP5
P69208, PAFAH1B1, PDS5A, PDS5B, PHF13, PIMREG, PLK1, PLK5, PMF1, PPP2R2D, PSRC1, PTTG1, RAD21, RAE1, RAN, RBBP8, RCC1, RCC2, REEP3, REEP4, RNF8, RPS3, RUVBL1, SAC3D1, SAPCD2, SDE2, SEH1L, SEPTIN2, SEPTIN7, SETDB2, SGO1, SIRT2, SKA1, SKA2, SKA3, SMC1A, SMC2, SMC3, SMC4, SMC5, SNX18, SNX33, SNX9, SPAG5, SPC24, SPC25, SPDL1, SPICE1, SPOUT1, STAG1
STAG2, STOX1, TACC3, TENT4B, TERF1, TEX14, TIMELESS, TIPIN, TNKS, TPPP, TPR, TPX2, TRIOBP, TTC28, TXNL4A, UBE2C, UBE2I, USP16, USP37, USP44, USP9X, VRK1, WAPL, WASL, WEE1, YTHDF2, ZC3HC1, ZNF207, ZNF830, ZNRD2, ZW10, ZWILCH, ZWINT